Organism: Homo sapiens

Regulation collected from pathway and interaction resources:
- AR (Androgen receptor) regulates transcription of [this gene product] [HTRIdb; PMID 20610535]
- hsa-miR-302b targets the mRNA of [this gene product] [miRTarBase; PMID 31767682]

Intercellular roles and location: intracellular, receptor, transmembrane

Target: SLC25A12
Identifier: O75746
Protein name: Electrogenic aspartate/glutamate antiporter SLC25A12, mitochondrial